Receptor: Klrc1
Organism: Mus musculus

Ligands in cell-cell communication lists:
B2m (Beta-2-microglobulin): listed by Cain 2020, LIANA mouse consensus
H2-M3: listed by LIANA mouse consensus, NicheNet v1
H2-D1 (H-2 class I histocompatibility antigen, D-B alpha chain): listed by Baccin 2020; membrane ligand; curators' verdict: correct; PMID 9295021
H2-T23 (H-2 class I histocompatibility antigen, D-37 alpha chain): listed by NicheNet v1